Ccdc80 (MGI:MGI:1915146)
Organism: Mus musculus
Type: Gene Ontology causal activity model

Annotated activities:
- Ccdc80 has fibronectin binding [direct assay: PMID 18757743]
- Ccdc80 has glycosaminoglycan binding [direct assay: PMID 18757743]
- Ccdc80 has heparin binding [direct assay: PMID 18757743]
- Ccdc80 acts causally upstream of or within response to bacterium [expression pattern: PMID 23012479]
- Ccdc80 acts causally upstream of or within positive regulation of cell-substrate adhesion [direct assay: PMID 18757743]
- Ccdc80 acts causally upstream of or within extracellular matrix organization [direct assay: PMID 18757743]
Other statements:
- Ccdc80 (located in basement membrane) [direct assay: PMID 18757743]
- Ccdc80 (located in extracellular matrix) [direct assay: PMID 18757743]
- Ccdc80 (located in interstitial matrix (part of cartilage)) [direct assay: PMID 18757743]